EC 4.1.1.31: phosphoenolpyruvate carboxylase

Other names: PEP carboxylase; PEPCase; phosphoenolpyruvic carboxylase
Class: Lyases (EC 4.-.-.-) > Carbon-carbon lyases (EC 4.1.-.-) > Carboxy-lyases (EC 4.1.1.-)
Reaction catalysed:
- oxaloacetate + phosphate = phosphoenolpyruvate + hydrogencarbonate
Rhea reactions: oxaloacetate + phosphate = phosphoenolpyruvate + hydrogencarbonate (RHEA:28370)
Comments:
- This enzyme replenishes oxaloacetate in the tricarboxylic acid cycle when operating in the reverse direction.
- The reaction proceeds in two steps: formation of carboxyphosphate and the enolate form of pyruvate, followed by carboxylation of the enolate and release of phosphate.
Cofactors recorded on its proteins: Mg(2+) (264), Mn(2+) (2)
Pathways recorded on its proteins:
- Photosynthesis; C3 acid pathway (6)
- Photosynthesis; C4 acid pathway (5)

Swiss-Prot proteins (264 in 253 organisms):
- Acinetobacter baumannii (strain ATCC 17978 / DSM 105126 / CIP 53.77 / LMG 1025 / NCDC KC755 / 5377): ppc (A3MA94)
- Acinetobacter baylyi (strain ATCC 33305 / BD413 / ADP1): ppc (Q6F6Q6)
- Actinobacillus pleuropneumoniae serotype 5b (strain L20): ppc (A3MZ57)
- Aeromonas hydrophila subsp. hydrophila (strain ATCC 7966 / DSM 30187 / BCRC 13018 / CCUG 14551 / JCM 1027 / KCTC 2358 / NCIMB 9240 / NCTC 8049): ppc (A0KFU8)
- Aeromonas salmonicida (strain A449): ppc (A4SIM0)
- Alcanivorax borkumensis (strain ATCC 700651 / DSM 11573 / NCIMB 13689 / SK2): ppc (Q0VRS0)
- Aliivibrio fischeri (strain ATCC 700601 / ES114) (Vibrio fischeri): ppc (Q5E2E3)
- Aliivibrio fischeri (strain MJ11) (Vibrio fischeri): ppc (B5FBP8)
- Aliivibrio salmonicida (strain LFI1238) (Vibrio salmonicida (strain LFI1238)): ppc (B6EMN4)
- Amaranthus hypochondriacus (Prince-of-Wales feather) (Amaranthus hybridus var. hypochondriacus): Q43299
- Arabidopsis thaliana (Mouse-ear cress): PPC1 (Q9MAH0), PPC2 (Q5GM68), PPC3 (Q84VW9), PPC4 (Q8GVE8)
- Archaeoglobus fulgidus (strain ATCC 49558 / DSM 4304 / JCM 9628 / NBRC 100126 / VC-16): ppcA (O28786)
- Aromatoleum aromaticum (strain DSM 19018 / LMG 30748 / EbN1) (Azoarcus sp. (strain EbN1)): ppc (Q5P7H5)
- Azoarcus olearius: ppc (A1K454)
- Azorhizobium caulinodans (strain ATCC 43989 / DSM 5975 / JCM 20966 / LMG 6465 / NBRC 14845 / NCIMB 13405 / ORS 571): ppc (A8I060)
- Bordetella bronchiseptica (strain ATCC BAA-588 / NCTC 13252 / RB50) (Alcaligenes bronchisepticus): ppc (Q7WQB3)
- Bordetella parapertussis (strain 12822 / ATCC BAA-587 / NCTC 13253): ppc (Q7WCA9)
- Bordetella pertussis (strain Tohama I / ATCC BAA-589 / NCTC 13251): ppc (Q7W0D0)
- Bradyrhizobium diazoefficiens (strain JCM 10833 / BCRC 13528 / IAM 13628 / NBRC 14792 / USDA 110): ppc (Q89R17)
- Burkholderia mallei (strain ATCC 23344): ppc (Q62LC1)
- Burkholderia mallei (strain NCTC 10229): ppc (A2SAH4)
- Burkholderia mallei (strain NCTC 10247): ppc (A3MLK7)
- Burkholderia mallei (strain SAVP1): ppc (A1V5U2)
- Burkholderia pseudomallei (strain 668): ppc (A3N6Z8)
- Burkholderia pseudomallei (strain K96243): ppc (Q63W75)
- Burkholderia vietnamiensis (strain G4 / LMG 22486) (Burkholderia cepacia (strain R1808)): ppc (A4JGV5)
- Caldivirga maquilingensis (strain ATCC 700844 / DSM 13496 / JCM 10307 / IC-167): ppcA (A8MBK0)
- Caulobacter vibrioides (strain ATCC 19089 / CIP 103742 / CB 15) (Caulobacter crescentus): ppc (Q9A871)
- Chlamydomonas reinhardtii (Chlamydomonas smithii): Ppc1 (P81831), Ppc2 (Q6R2V6)
- Chromobacterium violaceum (strain ATCC 12472 / DSM 30191 / JCM 1249 / CCUG 213 / NBRC 12614 / NCIMB 9131 / NCTC 9757 / MK): ppc (Q7P206)
- Chromohalobacter israelensis (strain ATCC BAA-138 / DSM 3043 / CIP 106854 / NCIMB 13768 / 1H11) (Chromohalobacter salexigens): ppc (Q1QX15)
- Citrobacter koseri (strain ATCC BAA-895 / CDC 4225-83 / SGSC4696): ppc (A8AKW6)
- Clostridium perfringens (strain 13 / Type A): ppcA (Q8XLE8)
- Clostridium perfringens (strain ATCC 13124 / DSM 756 / JCM 1290 / NCIMB 6125 / NCTC 8237 / Type A): ppcA (Q0TRE4)
- Clostridium perfringens (strain SM101 / Type A): ppcA (Q0STS8)
- Corynebacterium diphtheriae (strain ATCC 700971 / NCTC 13129 / Biotype gravis): ppc (P61448)
- Corynebacterium efficiens (strain DSM 44549 / YS-314 / AJ 12310 / JCM 11189 / NBRC 100395): ppc (Q8RQL3)
- Corynebacterium glutamicum (Brevibacterium saccharolyticum): ppc (Q93MH3)
- Corynebacterium glutamicum (strain ATCC 13032 / DSM 20300 / JCM 1318 / BCRC 11384 / CCUG 27702 / LMG 3730 / NBRC 12168 / NCIMB 10025 / NRRL B-2784 / 534): ppc (P12880)
- Ectopseudomonas mendocina (strain ymp) (Pseudomonas mendocina): ppc (A4XXP6)
- Edwardsiella ictaluri (strain 93-146): ppc (C5BC63)
- Enterobacter sp. (strain 638): ppc (A4WG55)
- Erwinia tasmaniensis (strain DSM 17950 / CFBP 7177 / CIP 109463 / NCPPB 4357 / Et1/99): ppc (B2VGA2)
- Escherichia coli (strain 55989 / EAEC): ppc (B7LA56)
- Escherichia coli (strain ATCC 8739 / DSM 1576 / NBRC 3972 / NCIMB 8545 / WDCM 00012 / Crooks): ppc (B1IVC2)
- Escherichia coli (strain K12 / DH10B): ppc (B1XBC1)
- Escherichia coli (strain K12 / MC4100 / BW2952): ppc (C5A0C2)
- Escherichia coli (strain K12): ppc (P00864)
- Escherichia coli (strain SE11): ppc (B6I5H2)
- Escherichia coli (strain SMS-3-5 / SECEC): ppc (B1LNR6)
- Escherichia coli (strain UTI89 / UPEC): ppc (Q1R3V5)
- Escherichia coli O127:H6 (strain E2348/69 / EPEC): ppc (B7UNT2)
- Escherichia coli O139:H28 (strain E24377A / ETEC): ppc (A7ZUH4)
- Escherichia coli O157:H7: ppc (Q8X743)
- Escherichia coli O157:H7 (strain EC4115 / EHEC): ppc (B5Z058)
- Escherichia coli O17:K52:H18 (strain UMN026 / ExPEC): ppc (B7NFQ6)
- Escherichia coli O1:K1 / APEC: ppc (A1AID4)
- Escherichia coli O45:K1 (strain S88 / ExPEC): ppc (B7MI92)
- Escherichia coli O6:H1 (strain CFT073 / ATCC 700928 / UPEC): ppc (Q8FB98)
- Escherichia coli O6:K15:H31 (strain 536 / UPEC): ppc (Q0TAA4)
- Escherichia coli O7:K1 (strain IAI39 / ExPEC): ppc (B7NU44)
- Escherichia coli O8 (strain IAI1): ppc (B7M710)
- Escherichia coli O81 (strain ED1a): ppc (B7MR83)
- Escherichia coli O9:H4 (strain HS): ppc (A8A764)
- Escherichia fergusonii (strain ATCC 35469 / DSM 13698 / CCUG 18766 / IAM 14443 / JCM 21226 / LMG 7866 / NBRC 102419 / NCTC 12128 / CDC 0568-73): ppc (B7LUN9)
- Flaveria pringlei: PPCA1 (Q01647)
- Flaveria trinervia (Clustered yellowtops) (Oedera trinervia): PPCA (P30694), PPCB (Q9FV66), PPCC (Q9FV65)
- Gloeobacter violaceus (strain ATCC 29082 / PCC 7421): ppc (Q7NNJ7)
- Glycine max (Soybean) (Glycine hispida): PPC16 (Q02909), PPC1 (P51061)
- Haemophilus influenzae (strain 86-028NP): ppc (Q4QL71)
- Haemophilus influenzae (strain ATCC 51907 / DSM 11121 / KW20 / Rd): ppc (P43920)
- Haemophilus influenzae (strain PittEE): ppc (A5UCN0)
- Haemophilus influenzae (strain PittGG): ppc (A5UIY9)
- Hahella chejuensis (strain KCTC 2396): ppc (Q2SL23)
- Halobacterium salinarum (strain ATCC 29341 / DSM 671 / R1): ppcA (B0R7F9)
- Halobacterium salinarum (strain ATCC 700922 / JCM 11081 / NRC-1) (Halobacterium halobium): ppcA (Q9HN43)
- Histophilus somni (strain 129Pt) (Haemophilus somnus): ppc (Q0I371)
- Histophilus somni (strain 2336) (Haemophilus somnus): ppc (B0UUJ3)
- Klebsiella variicola (strain 342) (Klebsiella pneumoniae): ppc (B5XZ20)
- Lactobacillus acidophilus (strain ATCC 700396 / NCK56 / N2 / NCFM): ppc (Q5FK38)
- Lactobacillus delbrueckii subsp. bulgaricus (strain ATCC 11842 / DSM 20081 / BCRC 10696 / JCM 1002 / NBRC 13953 / NCIMB 11778 / NCTC 12712 / WDCM 00102 / Lb 14): ppc (Q1GBD4)
- Lactobacillus helveticus (strain DPC 4571): ppc (A8YVD9)
- Leuconostoc mesenteroides subsp. mesenteroides (strain ATCC 8293 / DSM 20343 / BCRC 11652 / CCM 1803 / JCM 6124 / NCDO 523 / NBRC 100496 / NCIMB 8023 / NCTC 12954 / NRRL B-1118 / 37Y): ppcA (Q03VI7)
- Marinobacter nauticus (strain ATCC 700491 / DSM 11845 / VT8) (Marinobacter aquaeolei): ppc (A1U2U4)
- Marinomonas sp. (strain MWYL1): ppc (A6VUQ5)
- Medicago sativa (Alfalfa): PEPC (Q02735)
- Mesembryanthemum crystallinum (Common ice plant) (Cryophytum crystallinum): PPCA (P10490), PPC2 (P16097)
- Metallosphaera sedula (strain ATCC 51363 / DSM 5348 / JCM 9185 / NBRC 15509 / TH2): ppcA (A4YES9)
- Methanopyrus kandleri (strain AV19 / DSM 6324 / JCM 9639 / NBRC 100938): ppcA (Q8TYV1)
- Methanosarcina acetivorans (strain ATCC 35395 / DSM 2834 / JCM 12185 / C2A): ppcA (Q8TMG9)
- Methanosarcina barkeri (strain Fusaro / DSM 804): ppcA (Q469A3)
- Methanosarcina mazei (strain ATCC BAA-159 / DSM 3647 / Goe1 / Go1 / JCM 11833 / OCM 88) (Methanosarcina frisia): ppcA (Q8PS70)
- Methanospirillum hungatei JF-1 (strain ATCC 27890 / DSM 864 / NBRC 100397 / JF-1): ppcA (Q2FLH1)
- Methanothermobacter thermautotrophicus (strain ATCC 29096 / DSM 1053 / JCM 10044 / NBRC 100330 / Delta H) (Methanobacterium thermoautotrophicum): ppcA (O27026)
- Methylorubrum extorquens (strain ATCC 14718 / DSM 1338 / JCM 2805 / NCIMB 9133 / AM1) (Methylobacterium extorquens): ppc (Q49136)
- Mycobacterium avium (strain 104): ppc (A0QHY0)
- Mycobacterium leprae (strain TN): ppc (P46710)
- Mycobacterium ulcerans (strain Agy99): ppc (A0PPN8)
- Mycolicibacterium paratuberculosis (strain ATCC BAA-968 / K-10) (Mycobacterium paratuberculosis): ppc (P61449)
- Mycolicibacterium smegmatis (strain ATCC 700084 / mc(2)155) (Mycobacterium smegmatis): ppc (A0QWX4)
- Neisseria gonorrhoeae (strain ATCC 700825 / FA 1090): ppc (Q5F5A9)
- Neisseria meningitidis serogroup A / serotype 4A (strain DSM 15465 / Z2491): ppc (Q9JWH1)
- Neisseria meningitidis serogroup B (strain ATCC BAA-335 / MC58): ppc (Q9JXG5)
- Neisseria meningitidis serogroup C / serotype 2a (strain ATCC 700532 / DSM 15464 / FAM18): ppc (A1KWE0)
- Nicotiana tabacum (Common tobacco): PPC (P27154)
- Nitrosomonas europaea (strain ATCC 19718 / CIP 103999 / KCTC 2705 / NBRC 14298): ppc (Q82WS3)
- Nitrosomonas eutropha (strain DSM 101675 / C91 / Nm57): ppc (Q0AH90)
- Nocardia farcinica (strain IFM 10152): ppc (Q5YYG7)
- Nostoc sp. (strain PCC 7120 / SAG 25.82 / UTEX 2576): ppc (P28594)
- Oenococcus oeni (strain ATCC BAA-331 / PSU-1): ppcA (Q04D35)
- Paenarthrobacter aurescens (strain TC1): ppc (A1R2V3)
- Paraburkholderia xenovorans (strain LB400): ppc (Q143B6)
- Parasynechococcus marenigrum (strain WH8102): ppc (Q7U4M0)
- Pasteurella multocida (strain Pm70): ppc (Q9CN89)
- Pectobacterium atrosepticum (strain SCRI 1043 / ATCC BAA-672) (Erwinia carotovora subsp. atroseptica): ppc (Q6DAR6)
- Pectobacterium carotovorum subsp. carotovorum (strain PC1): ppc (C6DI86)
- Phaseolus vulgaris (Kidney bean) (French bean): Q9AU12
- Photobacterium profundum (strain SS9): ppc (Q6LVH1)
- Photorhabdus laumondii subsp. laumondii (strain DSM 15139 / CIP 105565 / TT01) (Photorhabdus luminescens subsp. laumondii): ppc (Q7MAX5)
- Picea abies (Norway spruce) (Picea excelsa): PPC (P51063)
- Picrophilus torridus (strain ATCC 700027 / DSM 9790 / JCM 10055 / NBRC 100828 / KAW 2/3): ppcA (Q6L0F3)
- Pisum sativum (Garden pea) (Lathyrus oleraceus): P51062
- Prochlorococcus marinus (strain AS9601): ppc (A2BTF4)
- Prochlorococcus marinus (strain MIT 9215): ppc (A8G779)
- Prochlorococcus marinus (strain MIT 9301): ppc (A3PF64)
- Prochlorococcus marinus (strain MIT 9312): ppc (Q318G7)
- Prochlorococcus marinus (strain MIT 9313): ppc (Q7V561)
- Prochlorococcus marinus (strain MIT 9515): ppc (A2BYV8)
- Prochlorococcus marinus (strain SARG / CCMP1375 / SS120): ppc (Q7V9U4)
- Prochlorococcus marinus subsp. pastoris (strain CCMP1986 / NIES-2087 / MED4): ppc (Q7UZT0)
- Proteus mirabilis (strain HI4320): ppc (B4F183)
- Pseudoalteromonas translucida (strain TAC 125): ppc (Q3IBX6)
- Pseudomonas aeruginosa (strain ATCC 15692 / DSM 22644 / CIP 104116 / JCM 14847 / LMG 12228 / 1C / PRS 101 / PAO1): ppc (Q9HXV3)
- Pseudomonas entomophila (strain DSM 28517 / CCUG 61470 / CECT 7985 / L48): ppc (Q1IDV2)
- Pseudomonas fluorescens (strain ATCC BAA-477 / NRRL B-23932 / Pf-5): ppc (Q4KHK5)
- Pseudomonas fluorescens (strain Pf0-1): ppc (Q3KHE4)
- Pseudomonas paraeruginosa (strain DSM 24068 / PA7) (Pseudomonas aeruginosa (strain PA7)): ppc (A6V1A0)
- Pseudomonas putida (strain ATCC 47054 / DSM 6125 / CFBP 8728 / NCIMB 11950 / KT2440): ppc (Q88MR4)
- Pseudomonas putida (strain ATCC 700007 / DSM 6899 / JCM 31910 / BCRC 17059 / LMG 24140 / F1): ppc (A5W881)
- Pseudomonas putida (strain GB-1): ppc (B0KS63)
- Pseudomonas savastanoi pv. phaseolicola (strain 1448A / Race 6) (Pseudomonas syringae pv. phaseolicola (strain 1448A / Race 6)): ppc (Q48F34)
- Pseudomonas syringae pv. syringae (strain B728a): ppc (Q4ZWV3)
- Pseudomonas syringae pv. tomato (strain ATCC BAA-871 / DC3000): ppc (Q886R9)
- Psychromonas ingrahamii (strain DSM 17664 / CCUG 51855 / 37): ppc (A1SRH8)
- Pyrobaculum aerophilum (strain ATCC 51768 / DSM 7523 / JCM 9630 / CIP 104966 / NBRC 100827 / IM2): ppcA (Q8ZT64)
- Pyrobaculum arsenaticum (strain DSM 13514 / JCM 11321 / PZ6): ppcA (A4WJM7)
- Pyrobaculum calidifontis (strain DSM 21063 / JCM 11548 / VA1): ppcA (A3MVZ5)
- Pyrobaculum islandicum (strain DSM 4184 / JCM 9189 / GEO3): ppcA (A1RR50)
- Pyrococcus abyssi (strain GE5 / Orsay): ppcA (Q9V2Q9)
- Pyrococcus furiosus (strain ATCC 43587 / DSM 3638 / JCM 8422 / Vc1): ppcA (Q8TZL5)
- Pyrococcus horikoshii (strain ATCC 700860 / DSM 12428 / JCM 9974 / NBRC 100139 / OT-3): ppcA (O57764)
- Ralstonia nicotianae (strain ATCC BAA-1114 / GMI1000) (Ralstonia solanacearum): ppc (Q8XWW2)
- Rhodopseudomonas palustris (strain ATCC BAA-98 / CGA009): ppc (O32483)
- Rhodopseudomonas palustris (strain BisA53): ppc (Q07QP5)
- Rhodopseudomonas palustris (strain BisB18): ppc (Q218E3)
- Rhodopseudomonas palustris (strain BisB5): ppc (Q139X8)
- Rhodopseudomonas palustris (strain HaA2): ppc (Q2IU23)
- Rhodothermus marinus (Rhodothermus obamensis): ppc (Q59757)
- Roseiflexus castenholzii (strain DSM 13941 / HLO8): ppc (A7NLR3)
- Saccharolobus islandicus (strain L.S.2.15 / Lassen #1) (Sulfolobus islandicus): ppcA (C3MJE5)
- Saccharolobus islandicus (strain M.14.25 / Kamchatka #1) (Sulfolobus islandicus): ppcA (C3MTS7)
- Saccharolobus islandicus (strain M.16.27) (Sulfolobus islandicus): ppcA (C3N0D7)
- Saccharolobus islandicus (strain M.16.4 / Kamchatka #3) (Sulfolobus islandicus): ppcA (C4KJI5)
- Saccharolobus islandicus (strain Y.G.57.14 / Yellowstone #1) (Sulfolobus islandicus): ppcA (C3N8C3)
- Saccharolobus islandicus (strain Y.N.15.51 / Yellowstone #2) (Sulfolobus islandicus): ppcA (C3NJA0)
- Saccharolobus solfataricus (strain ATCC 35092 / DSM 1617 / JCM 11322 / P2) (Sulfolobus solfataricus): ppcA (Q97WG4)
- Saccharum hybrid (Sugarcane): P29193
- Salmonella arizonae (strain ATCC BAA-731 / CDC346-86 / RSK2980): ppc (A9MI14)
- Salmonella choleraesuis (strain SC-B67): ppc (Q57H97)
- Salmonella dublin (strain CT_02021853): ppc (B5FPX1)
- Salmonella enteritidis PT4 (strain P125109): ppc (B5QXQ1)
- Salmonella gallinarum (strain 287/91 / NCTC 13346): ppc (B5RF49)
- Salmonella heidelberg (strain SL476): ppc (B4TCQ2)
- Salmonella newport (strain SL254): ppc (B4T0W7)
- Salmonella paratyphi A (strain AKU_12601): ppc (B5BJN0)
- Salmonella paratyphi A (strain ATCC 9150 / SARB42): ppc (Q5PK55)
- Salmonella paratyphi B (strain ATCC BAA-1250 / SPB7): ppc (A9N0G6)
- Salmonella paratyphi C (strain RKS4594): ppc (C0Q472)
- Salmonella schwarzengrund (strain CVM19633): ppc (B4TQH2)
- Salmonella typhi: ppc (Q8Z307)
- Salmonella typhimurium (strain LT2 / SGSC1412 / ATCC 700720): ppc (Q8ZKM0)
- Serratia proteamaculans (strain 568): ppc (A8GL86)
- Shewanella halifaxensis (strain HAW-EB4): ppc (B0TL90)
- Shewanella loihica (strain ATCC BAA-1088 / PV-4): ppc (A3Q9C4)
- Shewanella oneidensis (strain ATCC 700550 / JCM 31522 / CIP 106686 / LMG 19005 / NCIMB 14063 / MR-1): ppc (Q8EK30)
- Shewanella pealeana (strain ATCC 700345 / ANG-SQ1): ppc (A8GZ16)
- Shewanella sediminis (strain HAW-EB3): ppc (A8G1A9)
- Shigella boydii serotype 18 (strain CDC 3083-94 / BS512): ppc (B2TWF1)
- Shigella boydii serotype 4 (strain Sb227): ppc (Q31U32)
- Shigella dysenteriae serotype 1 (strain Sd197): ppc (Q32AB9)
- Shigella flexneri: ppc (Q83IS7)
- Shigella flexneri serotype 5b (strain 8401): ppc (Q0SY38)
- Shigella sonnei (strain Ss046): ppc (Q3YV20)
- Solanum tuberosum (Potato): PPC1 (P29196)
- Sorghum bicolor (Sorghum) (Sorghum vulgare): PEPC (P29195), P29194, P15804
- Streptococcus agalactiae serotype III (strain NEM316): ppc (Q8E647)
- Streptococcus agalactiae serotype Ia (strain ATCC 27591 / A909 / CDC SS700): ppc (Q3K1U6)
- Streptococcus agalactiae serotype V (strain ATCC BAA-611 / 2603 V/R): ppc (Q8E0H2)
- Streptococcus gordonii (strain Challis / ATCC 35105 / BCRC 15272 / CH1 / DL1 / V288): ppc (A8AW99)
- Streptococcus mutans serotype c (strain ATCC 700610 / UA159): ppc (Q8DV10)
- Streptococcus pneumoniae (strain ATCC BAA-255 / R6): ppc (Q8DPW5)
- Streptococcus pneumoniae serotype 2 (strain D39 / NCTC 7466): ppc (Q04KL8)
- Streptococcus pneumoniae serotype 4 (strain ATCC BAA-334 / TIGR4): ppc (Q97QX6)
- Streptococcus pyogenes serotype M1: ppc (Q9A0U7)
- Streptococcus pyogenes serotype M18 (strain MGAS8232): ppc (Q8P1W7)
- Streptococcus pyogenes serotype M3 (strain ATCC BAA-595 / MGAS315): ppc (P0DC98)
- Streptococcus pyogenes serotype M3 (strain SSI-1): ppc (P0DC99)
- Streptococcus pyogenes serotype M5 (strain Manfredo): ppc (A2RFQ7)
- Streptococcus pyogenes serotype M6 (strain ATCC BAA-946 / MGAS10394): ppc (Q5XD52)
- Streptococcus sanguinis (strain SK36): ppc (A3CP10)
- Streptococcus suis (strain 05ZYH33): ppc (A4VTQ4)
- Streptococcus suis (strain 98HAH33): ppc (A4VZZ0)
- Streptococcus thermophilus (strain ATCC BAA-250 / LMG 18311): ppc (Q5M4Z3)
- Streptococcus thermophilus (strain ATCC BAA-491 / LMD-9): ppc (Q03LA9)
- Streptococcus thermophilus (strain CNRZ 1066): ppc (Q5M0E6)
- Streptomyces avermitilis (strain ATCC 31267 / DSM 46492 / JCM 5070 / NBRC 14893 / NCIMB 12804 / NRRL 8165 / MA-4680): ppc (Q82HE3)
- Streptomyces coelicolor (strain ATCC BAA-471 / A3(2) / M145): ppc (Q9RNU9)
- Stutzerimonas stutzeri (strain A1501) (Pseudomonas stutzeri): ppc (A4VN44)
- Sulfolobus acidocaldarius (strain ATCC 33909 / DSM 639 / JCM 8929 / NBRC 15157 / NCIMB 11770): ppcA (Q4JCJ1)
- Sulfurisphaera tokodaii (strain DSM 16993 / JCM 10545 / NBRC 100140 / 7) (Sulfolobus tokodaii): ppcA (Q96YS2)
- Synechococcus sp. (strain ATCC 27144 / PCC 6301 / SAUG 1402/1) (Anacystis nidulans): ppc (P06516)
- Synechococcus sp. (strain WH7803): ppc (A5GIW5)
- Synechocystis sp. (strain ATCC 27184 / PCC 6803 / Kazusa): ppc (P74299)
- Thermofilum pendens (strain DSM 2475 / Hrk 5): ppcA (A1RZN3)
- Thermostichus vulcanus (Synechococcus vulcanus): ppc (P0A3X6)
- Thermosynechococcus vestitus (strain NIES-2133 / IAM M-273 / BP-1): ppc (P0A3X5)
- Thermus sp. (strain 71): ppc (P51060)
- Thermus thermophilus (strain ATCC 27634 / DSM 579 / HB8): ppc (Q5SKL7)
- Thermus thermophilus (strain ATCC BAA-163 / DSM 7039 / HB27): ppc (Q72L05)
- Tolumonas auensis (strain DSM 9187 / NBRC 110442 / TA 4): ppc (C4L7S3)
- Trichormus variabilis (strain ATCC 29413 / PCC 7937) (Anabaena variabilis): ppc (Q3MB82)
- Verminephrobacter eiseniae (strain EF01-2): ppc (A1WGR0)
- Vibrio atlanticus (strain LGP32) (Vibrio splendidus (strain Mel32)): ppc (B7VLL5)
- Vibrio cholerae serotype O1 (strain ATCC 39315 / El Tor Inaba N16961): ppc (Q9KNT4)
- Vibrio parahaemolyticus serotype O3:K6 (strain RIMD 2210633): ppc (Q87L54)
- Vibrio vulnificus (strain CMCP6): ppc (Q8DCN2)
- Vibrio vulnificus (strain YJ016): ppc (Q7MH68)
- Xanthomonas campestris pv. campestris (strain 8004): ppc (Q4UR00)
- Xanthomonas campestris pv. campestris (strain ATCC 33913 / DSM 3586 / NCPPB 528 / LMG 568 / P 25): ppc (Q8P336)
- Xanthomonas citri pv. citri (strain 306): ppc (Q8PP82)
- Xanthomonas euvesicatoria pv. vesicatoria (strain 85-10) (Xanthomonas campestris pv. vesicatoria): ppc (Q3BXC4)
- Xanthomonas oryzae pv. oryzae (strain KACC10331 / KXO85): ppc (Q5GW71)
- Xanthomonas oryzae pv. oryzae (strain MAFF 311018): ppc (Q2NZE4)
- Yersinia enterocolitica serotype O:8 / biotype 1B (strain NCTC 13174 / 8081): ppc (A1JI20)
- Yersinia pestis: ppc (Q8ZA84)
- Yersinia pestis (strain Pestoides F): ppc (A4TRH7)
- Yersinia pestis bv. Antiqua (strain Antiqua): ppc (Q1CBV8)
- Yersinia pestis bv. Antiqua (strain Nepal516): ppc (Q1CNQ7)
- Yersinia pseudotuberculosis serotype I (strain IP32953): ppc (Q66G74)
- Yersinia pseudotuberculosis serotype IB (strain PB1/+): ppc (B2JZD9)
- Yersinia pseudotuberculosis serotype O:1b (strain IP 31758): ppc (A7FCZ7)
- Yersinia pseudotuberculosis serotype O:3 (strain YPIII): ppc (B1JQ63)
- Zea mays (Maize): PEP1 (P04711), PEP4 (P51059)
